ACTR3 (ARP3 actin-related protein 3 homolog (yeast))
Signalling relations curated in SPIKE. Organism: Homo sapiens.

Member of: ARP2/3 (complex)
Interacts with: EIF1B (Y2H) [PMID 17145710, 17353931]; TRAF6 (Y2H) [PMID 17145710]; GRB2 (Y2H) [PMID 17145710]; WAS (Y2H) [PMID 17145710]